Reaction: 1-20:5(5Z,8Z,11Z,14Z,17Z)-2-lysophosphatidylcholine (MNXM1091654) + octadecanoate (MNXM236) = Phosphatidylcholine(20:5(5Z,8Z,11Z,14Z,17Z)/18:0) (MNXM1093797) + H2O (WATER)
Not balanced or not checked.

The same reaction in each source database:
- BiGG: H+ + Octadecanoate (n-C18:0) + 1-20:5(5Z,8Z,11Z,14Z,17Z)-2-lysophosphatidylcholine = H2O H2O + Phosphatidylcholine(20:5(5Z,8Z,11Z,14Z,17Z)/18:0)

Names: Phospholipase A2 (20:5(5Z,8Z,11Z,14Z,17Z)/18:0) (phosphatidylcholine)

Source identifiers: BiGG PLA2PC_EPA_STC_c
MetaNetX MNXR160871
